Biosynthesis of trans-resorcylide in Sarocladium zeae

Organism: Sarocladium zeae (NCBI taxon 1036732)
Biosynthetic class: PKS
Locus: KJ434939.1
Annotation: completeness unknown, quality questionable.

Compounds
trans-resorcylide: C16H18O5, 290.1154 Da; SMILES C[C@H]1CCC/C=C/C(=O)CC2=CC(=CC(=C2C(=O)O1)O)O; bioactivity: cytotoxic, antibacterial, antifungal, inhibitor; database ids pubchem:11818600

Genes, in cluster order
resR1 (AHV78249.1; 933 aa, + strand): ResR1
resR2 (AHV78250.1; 739 aa, - strand): ResR2
resE (AHV78251.1; 565 aa, + strand): ResE. predicted role: transport
resS1 (AHV78252.1; 2400 aa, - strand): ResS1. predicted role: biosynthetic; domain order PKS_KS(Iterative-KS) - PKS_AT - PKS_DH - PKS_ER - PKS_KR - PKS_PP
resS2 (AHV78253.1; 2211 aa, + strand): ResS2. predicted role: biosynthetic; domain order SAT - PKS_KS(Iterative-KS) - PKS_AT - PT - ACP - Thioesterase
AHV78254.1 (343 aa, + strand): galactose mutarotase

References: PMID 24597618, doi:10.1246/nikkashi.1981.883